Overview:
The strategy for detecting oxygen, carbon monoxide, nitric oxide, and sulfides is predominantly through heme-based sensors utilizing either a globin domain or a PAS domain. Whereas PAS domains bind various cofactors, globins bind only heme. Globin-coupled sensors (GCSs) were first described as regulators of the aerotactic responses in Bacillus subtilis and Halobacterium salinarum. GCSs were also identified in diverse microorganisms that appear to have roles in regulating gene expression. Globins are an ancient and diverse superfamily of proteins. The globins of microorganisms were relatively ignored for many decades after their discovery by Warburg in the 1930s and rediscovery by Keilin in the 1950s. The relatively recent focus on them has been fuelled by recognition of their structural diversity and fine-tuning to fulfill (probably) discrete functions but particularly by the finding that a major role of certain globins is in protection from the stresses caused by exposure to nitric oxide (NO)--itself a molecule that has attracted intense curiosity recently. At least three classes of microbial globin are recognised, all having features of the classical globin protein fold. The first class is typified by the myoglobin-like haemprotein Vgb from the bacterium Vitreoscilla, which has attracted considerable attention because of its ability to improve growth and metabolism for biotechnological gain in a variety of host cells, even though its physiological function is not fully understood. The truncated globins are widely distributed in bacteria, microbial eukaryotes as well as plants and are characterised by being 20-40 residues shorter than Vgb. The polypeptide is folded into a two-over-two helical structure while retaining the essential features of the globin superfamily. Roles in oxygen and NO metabolism have been proposed. The third and best understood class comprises the flavohaemoglobins, which were first discovered and partly characterised in yeast. These are distinguished by the presence of an additional domain with binding sites for FAD and NAD(P)H. Widely distributed in bacteria, these proteins undoubtedly confer protection from NO and nitrosative stresses, probably by direct consumption of NO. However, a bewildering array of enzymatic capabilities and the presence of an active site in the haem pocket reminiscent of peroxidases hint at other functions.

CHb*HmpXHbO1_Cl31_Cl1PHb1_Cl2

These are the curators' notes on the SEED subsystem Bacterial hemoglobins.